annexin A3
KEGG ortholog K17089
Symbol: ANXA3

## Functional classification
  KEGG Orthology (KO) > Brite Hierarchies > Protein families: signaling and cellular processes > Exosome
  Exosome > Exosomal proteins > Exosomal proteins of bladder cancer cells

## Genes in model organisms
  Homo sapiens (human): ANXA3
  Mus musculus (house mouse): Anxa3
  Rattus norvegicus (rat): Anxa3
  Danio rerio (zebrafish): anxa3a, anxa3b

## Cross-references
  GO: 0005544 0019834
  TC: 1.A.31

## References
  Zeng C et al. Annexin A3 is associated with a poor prognosis in breast cancer and participates in the modulation of apoptosis in vitro by affecting the Bcl-2/Bax balance. Exp Mol Pathol 95:23-31 (2013) doi:10.1016/j.yexmp.2013.04.002
